PARP2 (Homo sapiens): relations recorded in Comparative Toxicogenomics Database

PARP2 is affected by (-)-demecolcine [PMID 23649840]; 2,3,7,8-tetrachlorodibenzodioxine [PMID 21570461, 22574217]; 2-methylcholine [PMID 21179406]; 3-aminobenzamide; Arsenic Trioxide [PMID 20458559]; Copper [PMID 30911355]; Enterolactone [PMID 19167446]; FR900359 [PMID 37730182]; Glyphosate [PMID 31874349]; Resveratrol [PMID 19167446]; Vincristine [PMID 23649840]; XAV939 [PMID 28001384]; antimycin A [PMID 33512557]; benzo[a]pyrene diol epoxide I [PMID 20382639]; bisphenol A [PMID 25181051, 29275510, 30816183, 31601247, 32528016, 33670352 and 1 more]; calcitriol [PMID 21592394]; chelator [PMID 30911355]; cisplatin [PMID 21274007, 27594783]; coumestrol [PMID 19167446]; cyclosporin A [PMID 25562108]; cypermethrin [PMID 27704156]; deguelin [PMID 33512557]; fenpyroximate [PMID 33512557]; fulvestrant [PMID 31601247]; lead(0) [PMID 19921347].
PARP2 is affected by leflunomide [PMID 28988120]; methotrexate [PMID 24449571]; methyl methanesulfonate [PMID 23649840]; niraparib; olaparib; paracetamol [PMID 22230336]; phorbol 13-acetate 12-myristate [PMID 19031421]; rucaparib [PMID 28001384]; tanespimycin [PMID 31370342]; tebufenpyrad [PMID 33512557]; testosterone [PMID 21592394]; valproic acid [PMID 23179753, 25979313, 29154799]; veliparib [PMID 17473206, 19143569, 21417348, 21917757, 30157956].